# ubiquitin-associated and SH3 domain-containing protein
KEGG ortholog K18993
Symbol: UBASH3, STS
EC: 3.1.3.48

[Functional classification]
KEGG Orthology (KO) > Brite Hierarchies > Protein families: metabolism > Protein phosphatases and associated proteins
Enzymes > 3. Hydrolases > 3.1  Acting on ester bonds > 3.1.3  Phosphoric-monoester hydrolases > 3.1.3.48  protein-tyrosine-phosphatase
Protein phosphatases and associated proteins > Protein tyrosine phosphatases (PTPs) > Class I PTPs (Dual specificity phosphatases) > Suppressors of T-cell receptor signaling

[Genes in model organisms]
Homo sapiens (human): UBASH3A, UBASH3B
Mus musculus (house mouse): Ubash3a, Ubash3b
Drosophila melanogaster (fruit fly): Epp
Caenorhabditis elegans (nematode): C52E4.7, F09C12.8, F53B6.7, F55A11.11, F55A11.6, T07F12.1
Rattus norvegicus (rat): Ubash3a, Ubash3b
Danio rerio (zebrafish): ubash3ba, ubash3bb

[References]
Kowanetz K et al. Suppressors of T-cell receptor signaling Sts-1 and Sts-2 bind to Cbl and inhibit endocytosis of receptor tyrosine kinases. J Biol Chem 279:32786-95 (2004) doi:10.1074/jbc.M403759200
